TFG1 (SGD:S000003418)
Organism: Saccharomyces cerevisiae S288C
Type: Gene Ontology causal activity model

Annotated activities:
- TFG1 acts in transcription initiation at RNA polymerase II promoter [direct assay: PMID 18362165]
- TFG1 acts in transcriptional start site selection at RNA polymerase II promoter [genetic interaction: PMID 16081422]
- TFG1 acts in transcription elongation by RNA polymerase II [direct assay: PMID 18362165]
- TFG1 has protein phosphatase activator activity [direct assay: PMID 11904169]
Other statements:
- TFG1 (part of transcription factor TFIIF complex) [direct assay: PMID 12242279]